epigallocatechin gallate (part 4 of 12)
Homo sapiens, Comparative Toxicogenomics Database, MeSH C045651

- [potassium chromate(VI) co-treated with epigallocatechin gallate] results in decreased expression of EFNA1 mRNA (PMID 22079256)
- [potassium chromate(VI) co-treated with epigallocatechin gallate] results in decreased expression of EFNA4 mRNA (PMID 22079256)
- [potassium chromate(VI) co-treated with epigallocatechin gallate] results in decreased expression of EFNA5 mRNA (PMID 22079256)
- [potassium chromate(VI) co-treated with epigallocatechin gallate] results in increased expression of EFNB2 mRNA (PMID 22079256)
- [potassium chromate(VI) co-treated with epigallocatechin gallate] results in decreased expression of EFR3A mRNA (PMID 22079256)
- [potassium chromate(VI) co-treated with epigallocatechin gallate] results in decreased expression of EFR3B mRNA (PMID 22079256)
- epigallocatechin gallate inhibits the reaction [EGF protein binds to EGFR protein] (PMID 17616711)
- epigallocatechin gallate inhibits the reaction [EGF protein promotes the reaction [EGFR protein binds to EGFR protein]] (PMID 17616711)
- epigallocatechin gallate inhibits the reaction [EGF protein results in increased activity of SP1 protein] (PMID 12931129)
- epigallocatechin gallate inhibits the reaction [EGF protein results in increased expression of FAS mRNA] (PMID 12931129)
- epigallocatechin gallate inhibits the reaction [EGF protein results in increased expression of FAS protein] (PMID 12931129)
- epigallocatechin gallate inhibits the reaction [EGF protein results in increased phosphorylation of EGFR protein] (PMID 17616711)
- epigallocatechin gallate affects the reaction [Doxorubicin affects the expression of EGFR protein] (PMID 35218280)
- epigallocatechin gallate inhibits the reaction [Acrylamide results in increased expression of EGFR protein] (PMID 24508477)
- [potassium chromate(VI) co-treated with epigallocatechin gallate] results in decreased expression of EGFR mRNA (PMID 22079256)
- [Raloxifene Hydrochloride co-treated with epigallocatechin gallate] results in decreased phosphorylation of EGFR protein (PMID 18371987)
- epigallocatechin gallate inhibits the reaction [potassium chromate(VI) results in increased expression of EGR1 mRNA] (PMID 22079256)
- [potassium chromate(VI) co-treated with epigallocatechin gallate] results in increased expression of EGR1 mRNA (PMID 22079256)
- [potassium chromate(VI) co-treated with epigallocatechin gallate] results in decreased expression of EHBP1 mRNA (PMID 22079256)
- [potassium chromate(VI) co-treated with epigallocatechin gallate] results in decreased expression of EHHADH mRNA (PMID 22079256)
- epigallocatechin gallate inhibits the reaction [sodium arsenite results in increased expression of EHMT1 mRNA] (PMID 38146662)
- [potassium chromate(VI) co-treated with epigallocatechin gallate] results in decreased expression of EHMT1 mRNA (PMID 22079256)
- [potassium chromate(VI) co-treated with epigallocatechin gallate] results in decreased expression of EIF2AK4 mRNA (PMID 22079256)
- [potassium chromate(VI) co-treated with epigallocatechin gallate] results in increased expression of EIF2S3 mRNA (PMID 22079256)
- [potassium chromate(VI) co-treated with epigallocatechin gallate] results in increased expression of EIF4A2 mRNA (PMID 22079256)
- [potassium chromate(VI) co-treated with epigallocatechin gallate] results in increased expression of EIF4B mRNA (PMID 22079256)
- [potassium chromate(VI) co-treated with epigallocatechin gallate] results in decreased expression of EIPR1 mRNA (PMID 22079256)
- [potassium chromate(VI) co-treated with epigallocatechin gallate] results in decreased expression of ELAC1 mRNA (PMID 22079256)
- [potassium chromate(VI) co-treated with epigallocatechin gallate] results in decreased expression of ELAVL2 mRNA (PMID 22079256)
- [potassium chromate(VI) co-treated with epigallocatechin gallate] results in decreased expression of ELF1 mRNA (PMID 22079256)
- [potassium chromate(VI) co-treated with epigallocatechin gallate] results in increased expression of ELK1 mRNA (PMID 22079256)
- [potassium chromate(VI) co-treated with epigallocatechin gallate] results in decreased expression of ELL2 mRNA (PMID 22079256)
- [potassium chromate(VI) co-treated with epigallocatechin gallate] results in increased expression of ELOF1 mRNA (PMID 22079256)
- [potassium chromate(VI) co-treated with epigallocatechin gallate] results in decreased expression of ELOVL1 mRNA (PMID 22079256)
- [potassium chromate(VI) co-treated with epigallocatechin gallate] results in decreased expression of ELOVL2 mRNA (PMID 22079256)
- [potassium chromate(VI) co-treated with epigallocatechin gallate] results in decreased expression of ELP4 mRNA (PMID 22079256)
- [potassium chromate(VI) co-treated with epigallocatechin gallate] results in decreased expression of EMC2 mRNA (PMID 22079256)
- [potassium chromate(VI) co-treated with epigallocatechin gallate] results in increased expression of EMD mRNA (PMID 22079256)
- [potassium chromate(VI) co-treated with epigallocatechin gallate] results in decreased expression of EMG1 mRNA (PMID 22079256)
- [potassium chromate(VI) co-treated with epigallocatechin gallate] results in decreased expression of EML4 mRNA (PMID 22079256)
- ENOX2 results in increased susceptibility to epigallocatechin gallate (PMID 15706060)
- [epigallocatechin gallate results in decreased activity of ENOX2 protein] which results in increased abundance of NAD (PMID 20518072)
- [potassium chromate(VI) co-treated with epigallocatechin gallate] results in increased expression of EPB41L4A-AS1 mRNA (PMID 22079256)
- [potassium chromate(VI) co-treated with epigallocatechin gallate] results in decreased expression of EPB41L4B mRNA (PMID 22079256)
- [potassium chromate(VI) co-treated with epigallocatechin gallate] results in decreased expression of EPG5 mRNA (PMID 22079256)
- [potassium chromate(VI) co-treated with epigallocatechin gallate] results in decreased expression of EPHA4 mRNA (PMID 22079256)
- [potassium chromate(VI) co-treated with epigallocatechin gallate] results in increased expression of EPM2AIP1 mRNA (PMID 22079256)
- [potassium chromate(VI) co-treated with epigallocatechin gallate] results in decreased expression of EPN2 mRNA (PMID 22079256)
- [potassium chromate(VI) co-treated with epigallocatechin gallate] results in decreased expression of EPS8 mRNA (PMID 22079256)
- [potassium chromate(VI) co-treated with epigallocatechin gallate] results in decreased expression of EPSTI1 mRNA (PMID 22079256)
- [potassium chromate(VI) co-treated with epigallocatechin gallate] results in decreased expression of ERC1 mRNA (PMID 22079256)
- epigallocatechin gallate inhibits the reaction [potassium chromate(VI) results in decreased expression of ERCC4 mRNA] (PMID 22079256)
- [potassium chromate(VI) co-treated with epigallocatechin gallate] results in decreased expression of ERCC4 mRNA (PMID 22079256)
- [potassium chromate(VI) co-treated with epigallocatechin gallate] results in decreased expression of ERCC6L2 mRNA (PMID 22079256)
- [potassium chromate(VI) co-treated with epigallocatechin gallate] results in decreased expression of ERGIC2 mRNA (PMID 22079256)
- [potassium chromate(VI) co-treated with epigallocatechin gallate] results in decreased expression of ERICH1 mRNA (PMID 22079256)
- [potassium chromate(VI) co-treated with epigallocatechin gallate] results in decreased expression of ERLEC1 mRNA (PMID 22079256)
- [potassium chromate(VI) co-treated with epigallocatechin gallate] results in decreased expression of ERMARD mRNA (PMID 22079256)
- [potassium chromate(VI) co-treated with epigallocatechin gallate] results in increased expression of ERP29 mRNA (PMID 22079256)
- [potassium chromate(VI) co-treated with epigallocatechin gallate] results in increased expression of ERRFI1 mRNA (PMID 22079256)
- [potassium chromate(VI) co-treated with epigallocatechin gallate] results in decreased expression of ESD mRNA (PMID 22079256)
- [potassium chromate(VI) co-treated with epigallocatechin gallate] results in increased expression of ESPNP mRNA (PMID 22079256)
- [potassium chromate(VI) co-treated with epigallocatechin gallate] results in decreased expression of ETAA1 mRNA (PMID 22079256)
- [potassium chromate(VI) co-treated with epigallocatechin gallate] results in decreased expression of ETFRF1 mRNA (PMID 22079256)
- [potassium chromate(VI) co-treated with epigallocatechin gallate] results in increased expression of ETV3 mRNA (PMID 22079256)
- [potassium chromate(VI) co-treated with epigallocatechin gallate] results in increased expression of ETV5 mRNA (PMID 22079256)
- [potassium chromate(VI) co-treated with epigallocatechin gallate] results in decreased expression of ETV6 mRNA (PMID 22079256)
- [potassium chromate(VI) co-treated with epigallocatechin gallate] results in decreased expression of EXOC1 mRNA (PMID 22079256)
- [potassium chromate(VI) co-treated with epigallocatechin gallate] results in decreased expression of EXOC2 mRNA (PMID 22079256)
- [potassium chromate(VI) co-treated with epigallocatechin gallate] results in decreased expression of EXOC4 mRNA (PMID 22079256)
- [potassium chromate(VI) co-treated with epigallocatechin gallate] results in decreased expression of EXOC6 mRNA (PMID 22079256)
- [potassium chromate(VI) co-treated with epigallocatechin gallate] results in decreased expression of EXPH5 mRNA (PMID 22079256)
- [potassium chromate(VI) co-treated with epigallocatechin gallate] results in decreased expression of EYA2 mRNA (PMID 22079256)
- epigallocatechin gallate inhibits the reaction [F2 protein results in increased activity of F3 protein] (PMID 19944065)
- epigallocatechin gallate inhibits the reaction [F2 protein results in increased expression of F3 mRNA] (PMID 19944065)
- epigallocatechin gallate inhibits the reaction [F2 protein results in increased expression of F3 protein] (PMID 19944065)
- epigallocatechin gallate inhibits the reaction [[Paclitaxel co-treated with F2 protein] results in increased activity of F3 protein] (PMID 19944065)
- epigallocatechin gallate inhibits the reaction [[Paclitaxel co-treated with F2 protein] results in increased expression of F3 mRNA] (PMID 19944065)
- epigallocatechin gallate inhibits the reaction [[Paclitaxel co-treated with F2 protein] results in increased expression of F3 protein] (PMID 19944065)
- epigallocatechin gallate inhibits the reaction [[Paclitaxel co-treated with F2 protein] results in increased phosphorylation of MAPK8 protein] (PMID 19944065)
- epigallocatechin gallate inhibits the reaction [[Paclitaxel co-treated with F2 protein] results in increased phosphorylation of MAPK9 protein] (PMID 19944065)
- [potassium chromate(VI) co-treated with epigallocatechin gallate] results in decreased expression of FADD mRNA (PMID 22079256)
- [potassium chromate(VI) co-treated with epigallocatechin gallate] results in decreased expression of FADS3 mRNA (PMID 22079256)
- [potassium chromate(VI) co-treated with epigallocatechin gallate] results in decreased expression of FAIM mRNA (PMID 22079256)
- [potassium chromate(VI) co-treated with epigallocatechin gallate] results in decreased expression of FAM110B mRNA (PMID 22079256)
- [potassium chromate(VI) co-treated with epigallocatechin gallate] results in decreased expression of FAM114A1 mRNA (PMID 22079256)
- [potassium chromate(VI) co-treated with epigallocatechin gallate] results in decreased expression of FAM118B mRNA (PMID 22079256)
- [potassium chromate(VI) co-treated with epigallocatechin gallate] results in increased expression of FAM162A mRNA (PMID 22079256)
- [potassium chromate(VI) co-treated with epigallocatechin gallate] results in increased expression of FAM177B mRNA (PMID 22079256)
- [potassium chromate(VI) co-treated with epigallocatechin gallate] results in decreased expression of FAM3C mRNA (PMID 22079256)
- [potassium chromate(VI) co-treated with epigallocatechin gallate] results in decreased expression of FAM50B mRNA (PMID 22079256)
- [potassium chromate(VI) co-treated with epigallocatechin gallate] results in decreased expression of FAM76A mRNA (PMID 22079256)
- [potassium chromate(VI) co-treated with epigallocatechin gallate] results in decreased expression of FAN1 mRNA (PMID 22079256)
- [potassium chromate(VI) co-treated with epigallocatechin gallate] results in decreased expression of FANCC mRNA (PMID 22079256)
- [potassium chromate(VI) co-treated with epigallocatechin gallate] results in decreased expression of FANCM mRNA (PMID 22079256)
- [potassium chromate(VI) co-treated with epigallocatechin gallate] results in decreased expression of FAR2 mRNA (PMID 22079256)
- [potassium chromate(VI) co-treated with epigallocatechin gallate] results in decreased expression of FARS2 mRNA (PMID 22079256)
- [potassium chromate(VI) co-treated with epigallocatechin gallate] results in decreased expression of FASTKD1 mRNA (PMID 22079256)
- [potassium chromate(VI) co-treated with epigallocatechin gallate] results in decreased expression of FASTKD2 mRNA (PMID 22079256)
- [potassium chromate(VI) co-treated with epigallocatechin gallate] results in decreased expression of FAT1 mRNA (PMID 22079256)
- [potassium chromate(VI) co-treated with epigallocatechin gallate] results in decreased expression of FAT4 mRNA (PMID 22079256)
- [potassium chromate(VI) co-treated with epigallocatechin gallate] results in decreased expression of FBH1 mRNA (PMID 22079256)
- [potassium chromate(VI) co-treated with epigallocatechin gallate] results in decreased expression of FBN1 mRNA (PMID 22079256)
- [potassium chromate(VI) co-treated with epigallocatechin gallate] results in increased expression of FBXL12 mRNA (PMID 22079256)
- [potassium chromate(VI) co-treated with epigallocatechin gallate] results in decreased expression of FBXL2 mRNA (PMID 22079256)
- [potassium chromate(VI) co-treated with epigallocatechin gallate] results in decreased expression of FBXL4 mRNA (PMID 22079256)
- [potassium chromate(VI) co-treated with epigallocatechin gallate] results in decreased expression of FBXL5 mRNA (PMID 22079256)
- [potassium chromate(VI) co-treated with epigallocatechin gallate] results in decreased expression of FBXL7 mRNA (PMID 22079256)
- [potassium chromate(VI) co-treated with epigallocatechin gallate] results in decreased expression of FBXO48 mRNA (PMID 22079256)
- [potassium chromate(VI) co-treated with epigallocatechin gallate] results in decreased expression of FCHO2 mRNA (PMID 22079256)
- [potassium chromate(VI) co-treated with epigallocatechin gallate] results in decreased expression of FCHSD2 mRNA (PMID 22079256)
- [potassium chromate(VI) co-treated with epigallocatechin gallate] results in increased expression of FEM1A mRNA (PMID 22079256)
- [potassium chromate(VI) co-treated with epigallocatechin gallate] results in increased expression of FEM1C mRNA (PMID 22079256)
- [potassium chromate(VI) co-treated with epigallocatechin gallate] results in decreased expression of FER mRNA (PMID 22079256)
- [potassium chromate(VI) co-treated with epigallocatechin gallate] results in decreased expression of FERMT2 mRNA (PMID 22079256)
- [potassium chromate(VI) co-treated with epigallocatechin gallate] results in decreased expression of FGD6 mRNA (PMID 22079256)
- [potassium chromate(VI) co-treated with epigallocatechin gallate] results in decreased expression of FGF12 mRNA (PMID 22079256)
- [potassium chromate(VI) co-treated with epigallocatechin gallate] results in increased expression of FGF18 mRNA (PMID 22079256)
- [potassium chromate(VI) co-treated with epigallocatechin gallate] results in decreased expression of FGF2 mRNA (PMID 22079256)
- [potassium chromate(VI) co-treated with epigallocatechin gallate] results in decreased expression of FIRRM mRNA (PMID 22079256)
- [Gallic Acid co-treated with gallocatechol co-treated with epigallocatechin gallate co-treated with epicatechin gallate] inhibits the reaction [Hydrogen Peroxide results in decreased expression of FIS1 protein] (PMID 29061316)
- [potassium chromate(VI) co-treated with epigallocatechin gallate] results in increased expression of FKBP10 mRNA (PMID 22079256)
- [potassium chromate(VI) co-treated with epigallocatechin gallate] results in increased expression of FKBP9 mRNA (PMID 22079256)
- [potassium chromate(VI) co-treated with epigallocatechin gallate] results in decreased expression of FLRT2 mRNA (PMID 22079256)
- [potassium chromate(VI) co-treated with epigallocatechin gallate] results in decreased expression of FMNL2 mRNA (PMID 22079256)
- epigallocatechin gallate inhibits the reaction [sodium arsenite results in increased expression of FN1 mRNA] (PMID 38146662)
- epigallocatechin gallate inhibits the reaction [sodium arsenite results in increased expression of FN1 protein] (PMID 38146662)
- [potassium chromate(VI) co-treated with epigallocatechin gallate] results in decreased expression of FNBP1L mRNA (PMID 22079256)
- [potassium chromate(VI) co-treated with epigallocatechin gallate] results in decreased expression of FNDC3A mRNA (PMID 22079256)
- [potassium chromate(VI) co-treated with epigallocatechin gallate] results in decreased expression of FNDC3B mRNA (PMID 22079256)
- [potassium chromate(VI) co-treated with epigallocatechin gallate] results in increased expression of FNDC7 mRNA (PMID 22079256)
- [potassium chromate(VI) co-treated with epigallocatechin gallate] results in decreased expression of FOCAD mRNA (PMID 22079256)
- [potassium chromate(VI) co-treated with epigallocatechin gallate] results in increased expression of FOS mRNA (PMID 22079256)
- [potassium chromate(VI) co-treated with epigallocatechin gallate] results in increased expression of FOSB mRNA (PMID 22079256)
- [potassium chromate(VI) co-treated with epigallocatechin gallate] results in decreased expression of FOXP1 mRNA (PMID 22079256)
- [potassium chromate(VI) co-treated with epigallocatechin gallate] results in decreased expression of FRMD6 mRNA (PMID 22079256)
- [potassium chromate(VI) co-treated with epigallocatechin gallate] results in increased expression of FRS2 mRNA (PMID 22079256)
- [potassium chromate(VI) co-treated with epigallocatechin gallate] results in decreased expression of FRY mRNA (PMID 22079256)
- [potassium chromate(VI) co-treated with epigallocatechin gallate] results in decreased expression of FRYL mRNA (PMID 22079256)
- [potassium chromate(VI) co-treated with epigallocatechin gallate] results in increased expression of FUCA2 mRNA (PMID 22079256)
- [potassium chromate(VI) co-treated with epigallocatechin gallate] results in decreased expression of FUT8 mRNA (PMID 22079256)
- [potassium chromate(VI) co-treated with epigallocatechin gallate] results in decreased expression of FXN mRNA (PMID 22079256)
- [potassium chromate(VI) co-treated with epigallocatechin gallate] results in increased expression of FXYD5 mRNA (PMID 22079256)
- [potassium chromate(VI) co-treated with epigallocatechin gallate] results in decreased expression of FYN mRNA (PMID 22079256)
- [potassium chromate(VI) co-treated with epigallocatechin gallate] results in increased expression of FZD1 mRNA (PMID 22079256)
- [potassium chromate(VI) co-treated with epigallocatechin gallate] results in decreased expression of FZD2 mRNA (PMID 22079256)
- [potassium chromate(VI) co-treated with epigallocatechin gallate] results in decreased expression of G2E3 mRNA (PMID 22079256)
- [potassium chromate(VI) co-treated with epigallocatechin gallate] results in increased expression of GAA mRNA (PMID 22079256)
- [potassium chromate(VI) co-treated with epigallocatechin gallate] results in decreased expression of GAB1 mRNA (PMID 22079256)
- [potassium chromate(VI) co-treated with epigallocatechin gallate] results in decreased expression of GAB2 mRNA (PMID 22079256)
- [potassium chromate(VI) co-treated with epigallocatechin gallate] results in decreased expression of GABRE mRNA (PMID 22079256)
- epigallocatechin gallate inhibits the reaction [potassium chromate(VI) results in increased expression of GADD45A mRNA] (PMID 22079256)
- [potassium chromate(VI) co-treated with epigallocatechin gallate] results in increased expression of GADD45A mRNA (PMID 22079256)
- [potassium chromate(VI) co-treated with epigallocatechin gallate] results in increased expression of GAL mRNA (PMID 22079256)
- [potassium chromate(VI) co-treated with epigallocatechin gallate] results in decreased expression of GALM mRNA (PMID 22079256)
- [potassium chromate(VI) co-treated with epigallocatechin gallate] results in decreased expression of GALNT1 mRNA (PMID 22079256)
- [potassium chromate(VI) co-treated with epigallocatechin gallate] results in decreased expression of GASK1B mRNA (PMID 22079256)
- [potassium chromate(VI) co-treated with epigallocatechin gallate] results in decreased expression of GATB mRNA (PMID 22079256)
- [potassium chromate(VI) co-treated with epigallocatechin gallate] results in decreased expression of GBE1 mRNA (PMID 22079256)
- [potassium chromate(VI) co-treated with epigallocatechin gallate] results in decreased expression of GBP2 mRNA (PMID 22079256)
- [potassium chromate(VI) co-treated with epigallocatechin gallate] results in decreased expression of GBP3 mRNA (PMID 22079256)
- [potassium chromate(VI) co-treated with epigallocatechin gallate] results in decreased expression of GBP4 mRNA (PMID 22079256)
- [potassium chromate(VI) co-treated with epigallocatechin gallate] results in decreased expression of GCA mRNA (PMID 22079256)
- [potassium chromate(VI) co-treated with epigallocatechin gallate] results in increased expression of GCC1 mRNA (PMID 22079256)
- [arsenite co-treated with epigallocatechin gallate] results in increased expression of GCLC protein (PMID 29572906)
- [potassium chromate(VI) co-treated with epigallocatechin gallate] results in decreased expression of GCNT1 mRNA (PMID 22079256)
- [potassium chromate(VI) co-treated with epigallocatechin gallate] results in decreased expression of GCNT2 mRNA (PMID 22079256)
- [potassium chromate(VI) co-treated with epigallocatechin gallate] results in increased expression of GDF9 mRNA (PMID 22079256)
- [potassium chromate(VI) co-treated with epigallocatechin gallate] results in decreased expression of GDPD1 mRNA (PMID 22079256)
- [potassium chromate(VI) co-treated with epigallocatechin gallate] results in decreased expression of GEMIN6 mRNA (PMID 22079256)
- [potassium chromate(VI) co-treated with epigallocatechin gallate] results in decreased expression of GFPT2 mRNA (PMID 22079256)
- [potassium chromate(VI) co-treated with epigallocatechin gallate] results in decreased expression of GIGYF2 mRNA (PMID 22079256)
- [potassium chromate(VI) co-treated with epigallocatechin gallate] results in decreased expression of GIN1 mRNA (PMID 22079256)
- [potassium chromate(VI) co-treated with epigallocatechin gallate] results in decreased expression of GINS1 mRNA (PMID 22079256)
- [potassium chromate(VI) co-treated with epigallocatechin gallate] results in decreased expression of GIT2 mRNA (PMID 22079256)
- [potassium chromate(VI) co-treated with epigallocatechin gallate] results in decreased expression of GLCCI1 mRNA (PMID 22079256)
- [potassium chromate(VI) co-treated with epigallocatechin gallate] results in decreased expression of GLI2 mRNA (PMID 22079256)
- [potassium chromate(VI) co-treated with epigallocatechin gallate] results in decreased expression of GLI3 mRNA (PMID 22079256)
- [potassium chromate(VI) co-treated with epigallocatechin gallate] results in decreased expression of GLIS3 mRNA (PMID 22079256)
- [potassium chromate(VI) co-treated with epigallocatechin gallate] results in decreased expression of GLMN mRNA (PMID 22079256)
- [potassium chromate(VI) co-treated with epigallocatechin gallate] results in decreased expression of GLRX2 mRNA (PMID 22079256)
- [potassium chromate(VI) co-treated with epigallocatechin gallate] results in decreased expression of GLS mRNA (PMID 22079256)
- [potassium chromate(VI) co-treated with epigallocatechin gallate] results in decreased expression of GLT8D1 mRNA (PMID 22079256)
- Acetylcysteine inhibits the reaction [epigallocatechin gallate results in decreased expression of GLUD1 mRNA] (PMID 31857147)
- [epigallocatechin gallate results in decreased expression of GLUD1 protein] which results in decreased abundance of alpha-hydroxyglutarate (PMID 31857147)
- [potassium chromate(VI) co-treated with epigallocatechin gallate] results in decreased expression of GMPR mRNA (PMID 22079256)
- [potassium chromate(VI) co-treated with epigallocatechin gallate] results in decreased expression of GNAI1 mRNA (PMID 22079256)
- [potassium chromate(VI) co-treated with epigallocatechin gallate] results in decreased expression of GNAQ mRNA (PMID 22079256)
- [potassium chromate(VI) co-treated with epigallocatechin gallate] results in decreased expression of GNE mRNA (PMID 22079256)
- [potassium chromate(VI) co-treated with epigallocatechin gallate] results in increased expression of GNL3 mRNA (PMID 22079256)
- [potassium chromate(VI) co-treated with epigallocatechin gallate] results in decreased expression of GNPTAB mRNA (PMID 22079256)
- [potassium chromate(VI) co-treated with epigallocatechin gallate] results in increased expression of GNRH1 mRNA (PMID 22079256)
- [potassium chromate(VI) co-treated with epigallocatechin gallate] results in decreased expression of GOLGA1 mRNA (PMID 22079256)
- [potassium chromate(VI) co-treated with epigallocatechin gallate] results in decreased expression of GOLIM4 mRNA (PMID 22079256)
- [potassium chromate(VI) co-treated with epigallocatechin gallate] results in increased expression of GPATCH4 mRNA (PMID 22079256)
- [potassium chromate(VI) co-treated with epigallocatechin gallate] results in decreased expression of GPHN mRNA (PMID 22079256)
- [potassium chromate(VI) co-treated with epigallocatechin gallate] results in decreased expression of GPR160 mRNA (PMID 22079256)
- [potassium chromate(VI) co-treated with epigallocatechin gallate] results in decreased expression of GPR180 mRNA (PMID 22079256)
- [potassium chromate(VI) co-treated with epigallocatechin gallate] results in increased expression of GPR21 mRNA (PMID 22079256)
- [potassium chromate(VI) co-treated with epigallocatechin gallate] results in decreased expression of GPR39 mRNA (PMID 22079256)
- [potassium chromate(VI) co-treated with epigallocatechin gallate] results in decreased expression of GPR87 mRNA (PMID 22079256)
- [potassium chromate(VI) co-treated with epigallocatechin gallate] results in decreased expression of GPRC5B mRNA (PMID 22079256)
- [potassium chromate(VI) co-treated with epigallocatechin gallate] results in decreased expression of GPSM2 mRNA (PMID 22079256)
- [epigallocatechin gallate co-treated with leptomycin B] results in increased expression of GPX1 mRNA (PMID 25922640)
- [potassium chromate(VI) co-treated with epigallocatechin gallate] results in decreased expression of GRAMD1B mRNA (PMID 22079256)
- [potassium chromate(VI) co-treated with epigallocatechin gallate] results in decreased expression of GRAMD2B mRNA (PMID 22079256)
- [potassium chromate(VI) co-treated with epigallocatechin gallate] results in decreased expression of GREB1L mRNA (PMID 22079256)
- [potassium chromate(VI) co-treated with epigallocatechin gallate] results in decreased expression of GRK3 mRNA (PMID 22079256)
- [potassium chromate(VI) co-treated with epigallocatechin gallate] results in decreased expression of GSAP mRNA (PMID 22079256)
- epigallocatechin gallate inhibits the reaction [bisphenol A results in increased expression of GSDMD mRNA] (PMID 35439536)
- epigallocatechin gallate inhibits the reaction [bisphenol A results in increased expression of GSDMD protein] (PMID 35439536)
- [potassium chromate(VI) co-treated with epigallocatechin gallate] results in decreased expression of GSDME mRNA (PMID 22079256)
- [potassium chromate(VI) co-treated with epigallocatechin gallate] results in decreased expression of GSK3B mRNA (PMID 22079256)
- [potassium chromate(VI) co-treated with epigallocatechin gallate] results in decreased expression of GSTA4 mRNA (PMID 22079256)
- [potassium chromate(VI) co-treated with epigallocatechin gallate] results in decreased expression of GTF2H5 mRNA (PMID 22079256)
- [potassium chromate(VI) co-treated with epigallocatechin gallate] results in decreased expression of GTF2IRD1 mRNA (PMID 22079256)
- [potassium chromate(VI) co-treated with epigallocatechin gallate] results in decreased expression of GTF3C2 mRNA (PMID 22079256)
- [potassium chromate(VI) co-treated with epigallocatechin gallate] results in increased expression of GTF3C4 mRNA (PMID 22079256)
- [potassium chromate(VI) co-treated with epigallocatechin gallate] results in decreased expression of GTPBP2 mRNA (PMID 22079256)
- epigallocatechin gallate inhibits the reaction [N-Formylmethionine Leucyl-Phenylalanine results in increased secretion of GUSB protein] (PMID 11944907)
- [potassium chromate(VI) co-treated with epigallocatechin gallate] results in increased expression of GUSB mRNA (PMID 22079256)
